Pathway figure: Generic signaling pathway involved in plant abiotic stress responses
Paper: Recent Advances in Utilizing Transcription Factors to Improve Plant Abiotic Stress Tolerance by Transgenic Technology. Hongyan Wang, et al. Front Plant Sci. 2016;7:67. PMC4746321, F1
